# Arginine deiminase (gene ARCA, UniProt Q1JKW3, HMDBP12513); also called ADI, Arginine dihydrolase, AD

Organism: Streptococcus pyogenes MGAS9429
EC: 3.5.3.6

## Pathways
Arginine biosynthesis (map00220); Biosynthesis of secondary metabolites (map01110); L-arginine degradation via ADI pathway

## Associated metabolites
Carbamoyl

## Gene Ontology
Biological process: arginine catabolic process to ornithine
Cellular component: cytoplasm
Molecular function: arginine deiminase activity

## References
PMID 16636287